cetoniacytone A biosynthetic gene cluster from Actinomyces sp. Lu 9419 (MIBiG BGC0000283)

Organism: Actinomyces sp. Lu 9419 (NCBI taxon 416175)
Biosynthetic class: other, cyclitol
Locus: EF120454.2. Evidence linking the locus to the compound: Enzymatic assays
Annotation: completeness complete, quality questionable.

Compounds
- cetoniacytone A: C9H11NO5, 213.0637 Da; SMILES CC(=O)NC1=CC(=O)[C@]2(CO)O[C@@H]2[C@H]1O; bioactivity: cytotoxic; database ids npatlas:NPA014963

Genes, in cluster order
- ACH85560.1: putative nitrite reductase. predicted role: biosynthetic, additional; domains Pyr_redox_2, Fer2_BFD
- ACH85561.1: putative chalcone synthase
- ACH85562.1: putative ATPase
- ACH85563.1: putative ATPase. predicted role: other
- ACH85564.1: NocH-like protein. predicted role: transport
- ACH85565.1: NikS-like protein. predicted role: biosynthetic, additional
- ACH85566.1: TruD-like protein. predicted role: biosynthetic; domains truD
- cetG (ACH85567.1): CetG
- cetH (ACH85568.1): CetH. predicted role: biosynthetic, additional; domain order Aminotran_3
- cetI (ACH85569.1): CetI. predicted role: biosynthetic; domains CaiA, Acyl-CoA_dh_N, Acyl-CoA_dh_M, Acyl-CoA_dh_1
- cetJ1 (ACH85570.1): CetJ1
- cetJ2 (ACH85571.1): CetJ2
- cetJ3 (ACH85572.1): CetJ3
- cetK1 (ACH85573.1): CetK1
- cetK2 (ACH85574.1): CetK2
- cetL (ACH85575.1): cetL. role: scaffold biosynthesis
- cetM (ACH85576.1): cetM. role: scaffold biosynthesis; domains DegT_DnrJ_EryC1, Aminotran_1_2
- cetA (ABL74381.1): 2-epi-5-epi-valiolone synthase. role: scaffold biosynthesis (shown by activity assay); domains salQ, ValA, DHQ_synthase
- cetB (ABL74382.1): putative glyoxalase/bleomycin resistance protein. role: scaffold biosynthesis (shown by activity assay)
- cetC (ABL74383.1): hypothetical protein
- cetD (ABL74384.1): putative acetyltransferase. role: tailoring
- cetE (ACH85577.1): CetE. predicted role: transport
- cetF1 (ACH85578.1): CetF1. predicted role: biosynthetic, additional; domains adh_short_C2
- cetF2 (ACH85579.1): CetF2. predicted role: biosynthetic, additional
- ACH85580.1: hypothetical protein
- ACH85581.1: putative UnbU protein
- ACH85582.1: putative ACP. predicted role: biosynthetic, additional; domain order PP-binding
- ACH85583.1: putative 3-oxoacyl-ACP synthase. predicted role: biosynthetic; domain order PKS_KS(Iterative-KS)
- ACH85584.1: putative 3-oxoacyl-ACP reductase. predicted role: biosynthetic; domain order PKS_KR
- ACH85585.1: putative 3-oxoacyl-ACP synthase. predicted role: biosynthetic; domain order PKS_KS(Iterative-KS)
- ACH85586.1: hypothetical protein

References: PMID 17195255, PMID 19101977